A KEGG ortholog group

Functional classification:
* KEGG Orthology (KO) > Brite Hierarchies > Protein families: signaling and cellular processes > Ion channels
* Ion channels > Voltage-gated cation channels > Potassium channel, voltage-gated (Kv)

Name of this ortholog: potassium voltage-gated channel subfamily G member 4
KEGG ortholog K04903
Symbol: KCNG4, KV6.4

Genes in model organisms:
* Homo sapiens (human): KCNG4
* Mus musculus (house mouse): Kcng4
* Rattus norvegicus (rat): Kcng4
* Danio rerio (zebrafish): kcng4a, kcng4b

Cross-references:
* GO: 0005251
* TC: 1.A.1.2

References:
* Mederos Y Schnitzler M et al. Mutation of histidine 105 in the T1 domain of the potassium channel Kv2.1 disrupts heteromerization with Kv6.3 and Kv6.4. J Biol Chem 284:4695-704 (2009) doi:10.1074/jbc.M808786200
